Reaction: acetyl-CoA (MNXM1104266) + 5 malonyl-CoA (MNXM1106093) + 6 H(+) (MNXM1) + 2 NADPH (MNXM738702) = 5 CO2 (MNXM13) + 2-hydroxy-5-methyl-1-naphthoate (MNXM145800) + 2 NADP(+) (MNXM5) + 6 CoA (MNXM727276) + 3 H2O (WATER)
Mass and charge balanced.

The same reaction in each source database:
- KEGG: Acetyl-CoA + 5 Malonyl-CoA + 2 NADPH + 2 H+ <=> 2-Hydroxy-5-methyl-1-naphthoate + 6 CoA + 5 CO2 + 3 H2O + 2 NADP+
- MetaCyc: acetyl-CoA + 5 malonyl-CoA + 2 NADPH + 6 H+ => 2-hydroxy-5-methyl-1-naphthoate + 6 coenzyme A + 5 CO2 + 3 H2O + 2 NADP+
- Rhea: 5 malonyl-CoA + acetyl-CoA + 2 NADPH + 6 H(+) = 2-hydroxy-5-methyl-1-naphthoate + 5 CO2 + 2 NADP(+) + 6 CoA + 3 H2O
- ModelSEED: 2 NADPH + Acetyl-CoA + 6 H+ + 5 Malonyl-CoA = 3 H2O + 2 NADP + 6 CoA + 5 CO2 + 2-hydroxy-5-methyl-1-naphthoate

Names: malonyl-CoA:acetyl-CoA malonyltransferase (2-hydroxy-5-methyl-1-naphthoic acid forming); neocarzinostatin naphthoate synthase
EC numbers: 2.3.1.237 (neocarzinostatin naphthoate synthase)
Source identifiers: KEGG R11125, MetaCyc RXN-15689, Rhea 42840, ModelSEED rxn46516
MetaNetX MNXR114425
